Regulon: NsrR regulon
Organism: Bacillus licheniformis DSM 13
Source: RegPrecise 3
Regulator type: Transcription factor
Regulation mode: repressor
Size: 5 genes in 3 operons
Method: comparative genomics reconstruction; positions are relative to the first gene's start codon
Biological process: Nitrosative stress response
Effector: Nitric oxide
Regulator family: Rrf2
Regulator locus tag: BLi01005
Regulog: NsrR - Bacillales

Regulated operons:
Operon nsrR
  Sites: TAAAAATGTATTTGAAATACATCTTTA at -232 (score 6.9); TAAAGATGTATTTTAGATACATCTTTA at -161 (score 7.5); TAAAGCAATATTATCAATGAATGTTTT at -114 (score 5.3)
  nsrR (BLi01005): Transcription regulator of nitrosative stress response, Rrf2 family
Operon hmp
  Sites: AAAACATTCATTGATAATATTGCTTTA at -170 (score 5.3); TAAAGATGTATCTAAAATACATCTTTA at -123 (score 7.5); TAAAGATGTATTTCAAATACATTTTTA at -52 (score 6.9)
  hmp (BLi01006): Flavohemoprotein
Operon nasD-nasE-nasF
  Site: TAAAGATGTAAATAGAATACTTGTTTA at -67 (score 6.5)
  nasD (BLi00484): Nitrite reductase [NAD(P)H] large subunit (EC 1.7.1.4)
  nasE (BLi00485): Nitrite reductase [NAD(P)H] small subunit (EC 1.7.1.4)
  nasF (BLi00486): Uroporphyrinogen-III methyltransferase (EC 2.1.1.107) / Uroporphyrinogen-III synthase (EC 4.2.1.75)
